Regulon: BirA regulon
Organism: Chlorobaculum parvum NCIB 8327
Source: RegPrecise 3
Regulator type: Transcription factor
Regulation mode: repressor
Size: 8 genes in 1 operons
Method: comparative genomics reconstruction; positions are relative to the first gene's start codon
Biological process: Biotin biosynthesis
Effector: Biotin
Regulator family: BirA
Regulator locus tag: Cpar_2017
Regulog: BirA - Chlorobiales

Regulated operons:
- birA-bioB-bioF-bioG-bioC-bioD-bioA-lcfA. Site: TTGTCAAC-(16)-GTTGACAA at -145 (score 9.4). Genes: birA (Cpar_2017): Biotin-protein ligase (EC 6.3.4.15) / Biotin operon repressor; bioB (Cpar_2016): Biotin synthase (EC 2.8.1.6); bioF (Cpar_2015): 8-amino-7-oxononanoate synthase (EC 2.3.1.47); bioG (Cpar_2014): Biotin synthesis protein bioG; bioC (Cpar_2013): Biotin synthesis protein bioC; bioD (Cpar_2012): Dethiobiotin synthetase (EC 6.3.3.3); bioA (Cpar_2011): Adenosylmethionine-8-amino-7-oxononanoate aminotransferase (EC 2.6.1.62); lcfA (Cpar_2010): Long-chain-fatty-acid--CoA ligase (EC 6.2.1.3).
